# Etofylline (INN)
KEGG drug D07933
Also called: Oxyphyllin (TN)

Properties
  Formula: C9H12N4O3
  Exact mass: 224.0909
  Mol weight: 224.22

Efficacy
  Vasodilator

Class
  Cardiovascular agent
  DG01703  Cardiotonic
  DG01610  Xanthine-type cardiotonics
  Respiratory system agent
  DG01616  Xanthine derivative
  DG01610  Xanthine-type cardiotonics

Classification
  Drug groups > Cardiovascular agent > DG01703  Cardiotonic > DG01610  Xanthine-type cardiotonics
  Drug groups > Respiratory system agent > DG01616  Xanthine derivative > DG01610  Xanthine-type cardiotonics

Comment
  Xanthine derivative

Cross-references
  CAS: 519-37-9
  PubChem: 96024628
  LigandBox: D07933
  J-GLOBAL: J6.593E
